superpathway of atrazine degradation

Source: MetaCyc pathway diagram

Identifier: PWY-5724

Processes:
1. atrazine + H2O => chloride + H+ + hydroxyatrazine
   catalysed by: TrzN; TrzN (inhibited by Zn2+, Co2+); AtzA (needs or is activated by Fe2+, Co2+)
2. hydroxyatrazine + H2O + H+ => ethylamine + N-isopropylammelide
   catalysed by: AtzB
3. H2O + H+ + N-isopropylammelide => cyanurate + isopropylamine
   catalysed by: AtzC (needs or is activated by Zn2+) (inhibited by 5-azacytosine)
4. cyanurate + H2O => biuret + CO2
   catalysed by: AtzD (inhibited by barbiturate); TrzD (inhibited by Zn2+, barbiturate)
5. H2O + biuret => urea-1-carboxylate + ammonium
   catalysed by: biuret amidohydrolase; AtzE; AtzF
6. 3 H+ + H2O + urea-1-carboxylate => 2 CO2 + 2 ammonium
   catalysed by: AtzF; urea amidolyase (needs or is activated by Mg2+)
